Glucosinolate biosynthesis in Zymomonas mobilis
Subsystem of Zymomonas mobilis ZM4 (BioModels BIOMD0000001088), a genome-scale metabolic model of Zymomonas mobilis. It holds 3 reactions and 2 genes.
The model assigns no subsystems; reactions are grouped by the KEGG pathway of their KEGG reaction, so a group may be only a fragment of its pathway.

1. branched-chain amino acid aminotransferase (R02199), EC 2.6.1.42
   L-Glutamate; L-Glutamic acid; L-Glutaminic acid; Glutamate + (S)-3-Methyl-2-oxopentanoic acid; (S)-3-Methyl-2-oxopentanoate; (3S)-3-Methyl-2-oxopentanoic acid; (3S)-3-Methyl-2-oxopentanoate ⇌ 2-Oxoglutarate; Oxoglutaric acid; 2-Ketoglutaric acid; alpha-Ketoglutaric acid + L-Isoleucine; 2-Amino-3-methylvaleric acid  (cytoplasm)
   Genes: Q5NP23 [ZMO0913] or Q5NRB5 [ZMO0115]

2. branched-chain amino acid aminotransferase (R01214), EC 2.6.1.42
   L-Glutamate; L-Glutamic acid; L-Glutaminic acid; Glutamate + 3-Methyl-2-oxobutanoic acid; 3-Methyl-2-oxobutyric acid; 3-Methyl-2-oxobutanoate; 2-Oxo-3-methylbutanoate; 2-Oxoisovalerate; 2-Oxoisopentanoate; alpha-Ketovaline; 2-Ketovaline; 2-Keto-3-methylbutyric acid ⇌ 2-Oxoglutarate; Oxoglutaric acid; 2-Ketoglutaric acid; alpha-Ketoglutaric acid + L-Valine; 2-Amino-3-methylbutyric acid  (cytoplasm)
   Genes: Q5NP23 [ZMO0913] or Q5NRB5 [ZMO0115]

3. branched-chain amino acid aminotransferase (R01090), EC 2.6.1.42
   L-Glutamate; L-Glutamic acid; L-Glutaminic acid; Glutamate + 4-Methyl-2-oxopentanoate; 2-Oxoisocaproate ⇌ 2-Oxoglutarate; Oxoglutaric acid; 2-Ketoglutaric acid; alpha-Ketoglutaric acid + L-Leucine; 2-Amino-4-methylvaleric acid; (2S)-alpha-2-Amino-4-methylvaleric acid; (2S)-alpha-Leucine  (cytoplasm)
   Genes: Q5NP23 [ZMO0913] or Q5NRB5 [ZMO0115]